Protein: Rasgrf1 (RAS protein-specific guanine nucleotide-releasing factor 1)
Species: Mus musculus
Database: PhosphoSitePlus regulatory sites
Protein type: GEF; GEF, Ras
UniProt: P27671

Modified sites with a known effect (1):
- S737 phosphorylation: PLAIGTSsPSRRRKL | domain RasGEF_N | function: protein degradation | note: controls nuclear organization in cortical neurons | PMID 16921254
